Relations of Homo sapiens NRSN2 in Comparative Toxicogenomics Database, through Pathway Commons
Gene-to-gene relations here were derived automatically, often by joining two papers through a shared chemical. They need not mean that one gene acts on the other.

NRSN2 has its expression controlled by INS [PMID 28628672].
NRSN2 is affected by 3-isobutyl-1-methyl-7H-xanthine [PMID 28628672]; Delta(9)-tetrahydrocannabinol [PMID 29691375]; N(alpha)-methyl-L-tryptophan [PMID 31054353]; Resveratrol [PMID 23557933]; acrolein [PMID 32699268]; acrylamide [PMID 32763439]; all-trans-retinoic acid [PMID 33167477]; alpha-pinene [PMID 32699268]; benzo[a]pyrene [PMID 27901495]; bisphenol F [PMID 28628672]; cadmium atom [PMID 35301059]; cyclosporin A [PMID 25562108]; dexamethasone [PMID 28628672]; doxorubicin [PMID 29803840]; indometacin [PMID 28628672]; nickel sulfate [PMID 22714537]; ozone [PMID 32699268]; sunitinib [PMID 31533062]; temozolomide [PMID 31758290]; urethane [PMID 28818685]; volatile organic compound [PMID 32699268].